ZNF461: pathway-derived functional interactions
Reactome functional interaction network. Organism: Homo sapiens.

ZNF461 is acted on by [expression control] GABPA.